Inhibition, Phospholipase A
Key event 828, AOP-Wiki

Level of organisation: Molecular
Component: process phospholipase activity (GO:0004620), object phospholipase A1 member A (human) (PR:Q53H76), action decreased
Downstream events: Damage, Lipid bilayer; Disturbance, Lysosomal function; Increase, Mitochondrial dysfunction

Part of:
- Phospholipase A2 (LPLA2) inhibitors leading to hepatotoxicity (AOP 130, as molecular initiating event)